Vitamin E
Capra hircus, Comparative Toxicogenomics Database, MeSH D014810

Interactions in context:
- Vitamin E inhibits the reaction [cypermethrin results in decreased activity of CAT protein] (PMID 29975445)
- Vitamin E affects the reaction [Arsenic affects the expression of IL2 mRNA] (PMID 23052575)
- Vitamin E affects the reaction [Arsenic affects the expression of SOD1 mRNA] (PMID 23052575)

Effects on cell and tissue processes:
- Vitamin E inhibits the reaction [cypermethrin results in increased apoptotic process], in Testis, Germ Cells (PMID 29975445)
- Vitamin E inhibits the reaction [cypermethrin results in decreased glutathione transferase activity], in Testis (PMID 29975445)
- Vitamin E inhibits the reaction [cypermethrin results in increased lipid catabolic process], in Testis (PMID 29975445)
- Vitamin E inhibits the reaction [cypermethrin results in decreased superoxide dismutase activity], in Testis (PMID 29975445)
